MNXR106373: thiamine-aldehyde:oxygen 5-oxidoreductase

Reaction: H(+) (MNXM1) + thiamine acetate (MNXM3715) + H2O2 (MNXM732620) = O2 (MNXM735438) + thiamine(1+) aldehyde (MNXM7799) + H2O (WATER)
Mass and charge balanced.
EC numbers: 1.1.3.23 (thiamine oxidase)

The same reaction in each source database:
- KEGG R00072 (thiamine-aldehyde:oxygen 5-oxidoreductase): Thiamine aldehyde + Oxygen + H2O <=> Hydrogen peroxide + Thiamine acetic acid
- ModelSEED rxn00052 (thiamine-aldehyde:oxygen 5-oxidoreductase; R00072): H2O + O2 + Thiamine aldehyde = H2O2 + H+ + Thiamin acetic acid
